L-histidine biosynthesis in Chlorobium limicola (strain DSM 245 / NBRC 103803 / 6330)

Class: Amino-acid biosynthesis

Sub-pathway: L-histidine from 5-phospho-alpha-D-ribose 1-diphosphate
Step 3 of 9: Phosphoribosyl-AMP cyclohydrolase, gene hisI (Clim_2012), UniProt B3EFT2, EC 3.5.4.19
  1-(5-phospho-beta-D-ribosyl)-5'-AMP + H2O = 1-(5-phospho-beta-D-ribosyl)-5-[(5-phospho-beta-D-ribosylamino)methylideneamino]imidazole-4-carboxamide [RHEA:20049]
  Cofactors: Mg(2+), Zn(2+)
  Location: Cytoplasm
  Evidence for the pathway: by sequence model
Step 5 of 9: Imidazole glycerol phosphate synthase subunit HisF, gene hisF (Clim_1721), UniProt B3EEF2, EC 4.3.2.10
  5-[(5-phospho-1-deoxy-D-ribulos-1-ylimino)methylamino]-1-(5-phospho-beta-D-ribosyl)imidazole-4-carboxamide + L-glutamine = D-erythro-1-(imidazol-4-yl)glycerol 3-phosphate + 5-amino-1-(5-phospho-beta-D-ribosyl)imidazole-4-carboxamide + L-glutamate + H(+) [RHEA:24793]
  Location: Cytoplasm
  Evidence for the pathway: by sequence model
Step 6 of 9: Imidazoleglycerol-phosphate dehydratase, gene hisB (Clim_1631), UniProt B3EDX3, EC 4.2.1.19
  D-erythro-1-(imidazol-4-yl)glycerol 3-phosphate = 3-(imidazol-4-yl)-2-oxopropyl phosphate + H2O [RHEA:11040]
  Location: Cytoplasm
  Evidence for the pathway: by sequence model
Step 7 of 9: Histidinol-phosphate aminotransferase, gene hisC (Clim_1169), UniProt B3ECG2, EC 2.6.1.9
  L-histidinol phosphate + 2-oxoglutarate = 3-(imidazol-4-yl)-2-oxopropyl phosphate + L-glutamate [RHEA:23744]
  Cofactors: pyridoxal 5'-phosphate
  Evidence for the pathway: by sequence model
